Candidate Homo sapiens genes, from OCR of the figure and alias matching: AURKA, CTNNB1, MDM2, CCND1, CLDN1, BAX

Caption: Schematic representation of AURKA interactions. AURKA over-expression inhibits p53 family members and suppresses apoptosis and cell cycle arrest. AURKA interacts directly with p53 by phosphorylating it at Ser215 () and 315 () causing its degradation through MDM2 or inactivating it at transcription level, respectively. AURKA regulates p73 and its downstream targets (). It also up-regulates the PI3 kinase pathway that enhances cell survival and proliferation either directly interacting with GSK-3β () or by regulating AKT (, ).
Paper: Aurora Kinases’ Inhibitors – Rising Stars in Cancer Therapeutics?. Altaf A Dar, et al. Mol Cancer Ther. ;9(2):268. PMC2820587, F3
Pathway figure: AURKA interactions
